WDR3 (WD repeat domain 3)
Signalling relations curated in SPIKE. Organism: Homo sapiens.

- Interacts with: PDE10A (IP) [PMID 16169070]